Reaction: plasmanylcholine 2-acylhydrolase
KEGG reaction R07387

[Equation]
1-Radyl-2-acyl-sn-glycero-3-phosphocholine + H2O <=> 1-Organyl-2-lyso-sn-glycero-3-phosphocholine + Carboxylate

[Compounds]
* H2O (C00001, H2O)
* Carboxylate (C00060, CO2R)
* 1-Organyl-2-lyso-sn-glycero-3-phosphocholine (C04317, C8H20NO6PR)
* 1-Radyl-2-acyl-sn-glycero-3-phosphocholine (C05212, C9H19NO7PR2)

[Substrate-product pairs]
* 1-Organyl-2-lyso-sn-glycero-3-phosphocholine / 1-Radyl-2-acyl-sn-glycero-3-phosphocholine (RC00037)
* Carboxylate / 1-Radyl-2-acyl-sn-glycero-3-phosphocholine (RC00094)

[Pathways]
* Ether lipid metabolism (map00565)
* Metabolic pathways (map01100)

[Enzymes]
* phospholipase A2 (EC 3.1.1.4)

[Orthologs]
* secretory phospholipase A2 (PLA2G, SPLA2, K01047): human PLA2G10BP, PLA2G2D, PLA2G2E, PLA2G2C, PLA2G3, PLA2G1B, PLA2G2A, PLA2G5, PLA2G2F, PLA2G12A, PLA2G10, PLA2G12B; Arabidopsis PLA2-ALPHA
* phospholipase A1/A2 (pldA, K01058): E. coli pldA
* phospholipase B1, membrane-associated (PLB1, PLB, K14621): human PLB1
* TAG lipase / steryl ester hydrolase / phospholipase A2 / LPA acyltransferase (TGL4, K14674): budding yeast TGL4, TGL5; Arabidopsis SDP1-LIKE, SDP1
* cytosolic phospholipase A2 (PLA2G4, CPLA2, K16342): human PLA2G4B, PLA2G4E, PLA2G4F, PLA2G4D, PLA2G4A, PLA2G4C, JMJD7-PLA2G4B
* calcium-independent phospholipase A2 (PLA2G6, IPLA2, K16343): human PLA2G6
* HRAS-like suppressor 3 (PLA2G16, K16817): human PLAAT3, PLAAT2

[Cross-references]
* RHEA: 36234
